Organism: Pseudomonas putida (strain ATCC 47054 / DSM 6125 / CFBP 8728 / NCIMB 11950 / KT2440)

Sub-pathway: L-valine from pyruvate
Step 2 of 4: Ketol-acid reductoisomerase (NADP(+)), gene ilvC (PP_4678), UniProt Q88DZ0, EC 1.1.1.86
  (2R)-2,3-dihydroxy-3-methylbutanoate + NADP(+) = (2S)-2-acetolactate + NADPH + H(+) [RHEA:22068]
  (2R,3R)-2,3-dihydroxy-3-methylpentanoate + NADP(+) = (S)-2-ethyl-2-hydroxy-3-oxobutanoate + NADPH + H(+) [RHEA:13493]
  Cofactors: Mg(2+)
  Evidence for the pathway: by sequence model
Step 3 of 4: Dihydroxy-acid dehydratase, gene ilvD (PP_5128), UniProt Q88CQ2, EC 4.2.1.9
  (2R)-2,3-dihydroxy-3-methylbutanoate => 3-methyl-2-oxobutanoate + H2O [RHEA:24809]
  (2R,3R)-2,3-dihydroxy-3-methylpentanoate => (S)-3-methyl-2-oxopentanoate + H2O [RHEA:27694]
  Cofactors: [2Fe-2S] cluster, Mg(2+)
  Evidence for the pathway: by sequence model

Pathway: L-valine biosynthesis (amino-acid biosynthesis) in Pseudomonas putida (strain ATCC 47054 / DSM 6125 / CFBP 8728 / NCIMB 11950 / KT2440).
